# C1b-C1y:C6a+*+*-*+C1z+C2x:C5a-C7x; C5a-C7x:S2a+*-*+O7x:C1b+O5a-C1y+O6a
KEGG reaction class RC02929 (atom-type changes at the reaction centre, the different atoms and the matched atoms)

## Substrate-product pairs
  Malonyl-CoA / 6,8a-Seco-6,8a-deoxy-5-oxoavermectin ''2b'' aglycone
  Malonyl-CoA / 6,8a-Seco-6,8a-deoxy-5-oxoavermectin ''1b'' aglycone
  Malonyl-CoA / 6,8a-Seco-6,8a-deoxy-5-oxoavermectin ''2a'' aglycone
  Malonyl-CoA / 6,8a-Seco-6,8a-deoxy-5-oxoavermectin ''1a'' aglycone

## Reactions
  2-Methylbutanoyl-CoA + 5 Methylmalonyl-CoA + 7 Malonyl-CoA + 9 NADPH + 9 H+ <=> 6,8a-Seco-6,8a-deoxy-5-oxoavermectin ''2a'' aglycone + 12 CO2 + 13 CoA + 5 H2O + 9 NADP+ (R06480)
  2-Methylbutanoyl-CoA + 5 Methylmalonyl-CoA + 7 Malonyl-CoA + 9 NADPH + 9 H+ <=> 6,8a-Seco-6,8a-deoxy-5-oxoavermectin ''1a'' aglycone + 12 CO2 + 13 CoA + 6 H2O + 9 NADP+ (R06481)
  2-Methylpropanoyl-CoA + 5 Methylmalonyl-CoA + 7 Malonyl-CoA + 9 NADPH + 9 H+ <=> 6,8a-Seco-6,8a-deoxy-5-oxoavermectin ''2b'' aglycone + 12 CO2 + 13 CoA + 5 H2O + 9 NADP+ (R06482)
  2-Methylpropanoyl-CoA + 5 Methylmalonyl-CoA + 7 Malonyl-CoA + 9 NADPH + 9 H+ <=> 6,8a-Seco-6,8a-deoxy-5-oxoavermectin ''1b'' aglycone + 12 CO2 + 13 CoA + 6 H2O + 9 NADP+ (R06483)

## Pathways
  Biosynthesis of secondary metabolites (rn01110)

## Orthologs
  avermectin polyketide synthase AveA1 (K14371)
  avermectin polyketide synthase AveA2 (K24567)
  avermectin polyketide synthase AveA3 (K24568)
  avermectin polyketide synthase AveA4 (K24569)
